4-nitrophenyloctanoate
Rattus norvegicus, Comparative Toxicogenomics Database, MeSH C034106

Interactions in context:
- CES1 protein results in increased metabolism of 4-nitrophenyloctanoate (PMID 15825828)
